Drug: Modithromycin (USAN/INN)
KEGG drug D09642

Properties:
* Formula: C43H64N6O11
* Exact mass: 840.4633
* Mol weight: 841.00

Efficacy:
* Antibacterial, Protein biosynthesis inhibitor

Targets:
* 50S ribosomal subunit

Pathways of the targets:
* Ribosome (ko03010)

Class:
* Antibacterial
* DG01551  Macrolide antibiotic

Classification:
* Drug groups > Antibacterial > DG01551  Macrolide antibiotic
* Antimicrobials > Antibacterials > Protein biosynthesis inhibitor > Macrolide

Comment:
* Bridged bicyclic macrolide

Cross-references:
* PubChem: 124490382
* LigandBox: D09642
